MNXR132681: reaction in the MetaNetX namespace

Reaction: NADH + 2 nitric oxide = nitrous oxide + NAD(+) + H2O
Not balanced or not checked.
Compounds:
- NADH (MNXM10; chebi:57945), C21H27N7O14P2, charge -2, SMILES NC(=O)C1=CN([C@@H]2O[C@H](COP(=O)([O-])OP(=O)([O-])OC[C@H]3O[C@@H](N4C=NC5=C4N=CN=C5N)[C@H](O)[C@@H]3O)[C@@H](O)[C@H]2O)C=CC1
- nitric oxide (named as in the source reaction)
- nitrous oxide (MNXM738430; chebi:17045), N2O, charge 0, SMILES N#[N+][O-]
- NAD(+) (MNXM8; chebi:57540), C21H26N7O14P2, charge -1, SMILES NC(=O)C1=CC=C[N+]([C@@H]2O[C@H](COP(=O)([O-])OP(=O)([O-])OC[C@H]3O[C@@H](N4C=NC5=C4N=CN=C5N)[C@H](O)[C@@H]3O)[C@@H](O)[C@H]2O)=C1
- H2O (WATER; mnx:WATER), H2O, charge 0, SMILES [H]O[H]
EC numbers: 1.7.1.14 (nitric oxide reductase [NAD(P)(+), nitrous oxide-forming]); 1.7.2.5 (nitric-oxide reductase (cytochrome c))

The same reaction in each source database:
- SABIO-RK 2422: NADH + H+ + 2 Nitric oxide = NAD+ + H2O + Nitrous oxide
